A biochemical reaction

[Equation]
beta-Carotene + 4 Reduced ferredoxin + 2 H+ + 2 Oxygen <=> Zeaxanthin + 4 Oxidized ferredoxin + 2 H2O

[Compounds]
H2O (C00001, H2O)
Oxygen (C00007, O2)
H+ (C00080, H)
Reduced ferredoxin (C00138)
Oxidized ferredoxin (C00139)
beta-Carotene (C02094, C40H56)
Zeaxanthin (C06098, C40H56O2)

[Substrate-product pairs]
beta-Carotene / Zeaxanthin (RC02629)

[Pathways]
Metabolic pathways (map01100)

Name of this reaction: beta-carotene,reduced ferredoxin [iron-sulfur] cluster:oxygen 3-oxidoreductase
KEGG reaction R09747

[Enzymes]
beta-carotene 3-hydroxylase (EC 1.14.15.24)

[Orthologs]
beta-carotene 3-hydroxylase (crtZ, K15746): Arabidopsis BETA-OHASE_1, BETA-OHASE_2
beta-carotene 3-hydroxylase (CYP175A, K22492)

[Comment]
two-step reaction (see R07558+R07559)

[Cross-references]
RHEA: 30334
